Relations of Homo sapiens ABCF1 in Comparative Toxicogenomics Database, through Pathway Commons
Gene-to-gene relations here were derived automatically, often by joining two papers through a shared chemical. They need not mean that one gene acts on the other.

ABCF1 has its expression controlled by FGF2 [PMID 37664457]; INS [PMID 28628672].
ABCF1 has its state changed by OGA.
ABCF1 is affected by 1-nitropyrene [PMID 19428942]; 2,2',4,4'-Tetrabromodiphenyl ether [PMID 31675489]; 2-methylcholine [PMID 21179406]; 3-isobutyl-1-methyl-7H-xanthine [PMID 28628672]; 4,4'-sulfonyldiphenol [PMID 31601247, 34186270]; Bisphenol B [PMID 34186270]; Enterolactone [PMID 19167446]; FR900359 [PMID 37730182]; atrazine [PMID 22378314]; benzo[a]pyrene [PMID 27901495, 33278487]; bisphenol A [PMID 31601247, 34186270, 37567409]; bisphenol F [PMID 28628672, 34186270]; caffeine [PMID 35688186]; carbamazepine [PMID 25979313]; copper(II) oxide [PMID 25470785]; coumarin [PMID 35688186]; coumestrol [PMID 19167446]; deguelin [PMID 33512557]; dexamethasone [PMID 28628672]; dicrotophos [PMID 28302478]; disodium selenite [PMID 18175754]; enzyme inhibitor [PMID 23301498]; fulvestrant [PMID 31601247]; hexadecanoic acid [PMID 28073184]; indometacin [PMID 28628672].
ABCF1 is affected by iron(2+) sulfate (anhydrous) [PMID 19428942]; ivermectin [PMID 32959892]; lead(0) [PMID 19921347]; potassium dichromate [PMID 23718831]; ribonucleotide; rifampicin [PMID 27199754]; rotenone [PMID 33512557]; sodium arsenite [PMID 30528433]; tetrahydropalmatine [PMID 20109541]; trichloroethene [PMID 26018768].